L-lysine biosynthesis via DAP pathway in Methanococcus maripaludis (strain C6 / ATCC BAA-1332)

Class: Amino-acid biosynthesis

Sub-pathway: (S)-tetrahydrodipicolinate from L-aspartate
Step 3 of 4: 4-hydroxy-tetrahydrodipicolinate synthase, gene dapA (MmarC6_0317), UniProt A9A656, EC 4.3.3.7
  L-aspartate 4-semialdehyde + pyruvate = (2S,4S)-4-hydroxy-2,3,4,5-tetrahydrodipicolinate + H2O + H(+) [RHEA:34171]
  Location: Cytoplasm
  Evidence for the pathway: by sequence model
Step 4 of 4: 4-hydroxy-tetrahydrodipicolinate reductase, gene dapB (MmarC6_1732), UniProt A9AB21, EC 1.17.1.8
  (S)-2,3,4,5-tetrahydrodipicolinate + NAD(+) + H2O = (2S,4S)-4-hydroxy-2,3,4,5-tetrahydrodipicolinate + NADH + H(+) [RHEA:35323]
  (S)-2,3,4,5-tetrahydrodipicolinate + NADP(+) + H2O = (2S,4S)-4-hydroxy-2,3,4,5-tetrahydrodipicolinate + NADPH + H(+) [RHEA:35331]
  Location: Cytoplasm
  Function: Catalyzes the conversion of 4-hydroxy-tetrahydrodipicolinate (HTPA) to tetrahydrodipicolinate.
  Evidence for the pathway: by sequence model

Sub-pathway: DL-2,6-diaminopimelate from LL-2,6-diaminopimelate
Step 1 of 1: Diaminopimelate epimerase, gene dapF (MmarC6_1738), UniProt A9AB27, EC 5.1.1.7
  (2S,6S)-2,6-diaminopimelate = meso-2,6-diaminopimelate [RHEA:15393]
  Location: Cytoplasm
  Evidence for the pathway: by sequence model
